IFI27L1 (Homo sapiens): relations recorded in Comparative Toxicogenomics Database

IFI27L1 is affected by Arsenic [PMID 25304211]; Resveratrol [PMID 23557933]; aristolochic acid A [PMID 33212167]; cisplatin [PMID 27392435]; crocidolite asbestos [PMID 29523930]; cyclosporin A [PMID 25562108]; hydrogen peroxide [PMID 20044591]; lead(0) [PMID 28903495]; paracetamol [PMID 17585979, 22230336]; quercetin [PMID 21632981]; temozolomide [PMID 31758290]; tunicamycin [PMID 29453283]; valproic acid [PMID 17292431, 25979313, 29154799].